Phenanthrene (cpd08276) in ModelSEED biochemistry

formula C14H10, charge 0, mass 178.0; SMILES c1ccc2c(c1)ccc1ccccc12; InChIKey YNPNZTXNASCQKK-UHFFFAOYSA-N

Synonyms: Phenanthracene

KEGG C11422; MetaCyc CPD-13485

Consumed in:
- NADH + O2 + H+ + Phenanthrene => H2O + NAD + Phenanthrene-9,10-oxide (rxn03925, EC 1.14.13.-)
- NADH + O2 + H+ + Phenanthrene => H2O + NAD + Phenanthrene-1,2-oxide (rxn03926, EC 1.14.13.-)
- NADH + O2 + H+ + Phenanthrene => H2O + NAD + 1-Phenanthrol (rxn03927, EC 1.14.13.-)
- NAD + Phenanthrene => NADH + O2 + H+ + (+)-cis-3,4-Dihydrophenanthrene-3,4-diol (rxn04075, EC 1.13.11.-)
- NADH + O2 + H+ + Phenanthrene => NAD + (+)-cis-3,4-Dihydrophenanthrene-3,4-diol (rxn06984, EC 1.13.11.-)